# large subunit ribosomal protein L37e
KEGG ortholog K02922
Symbol: RP-L37e, RPL37

Pathways:
- Ribosome (map03010)
- Coronavirus disease - COVID-19 (map05171)

Functional classification:
- KEGG Orthology (KO) > Brite Hierarchies > Protein families: genetic information processing > Ribosome
- Ribosome > Ribosomal proteins > Eukaryotes > Large subunit
- Ribosome > Ribosomal proteins > Archaea > Large subunit
- Ribosomal proteins [br01610.html] > Ribosomal proteins in prokaryotes and eukaryotes

Genes in model organisms:
- Homo sapiens (human): RPL37
- Mus musculus (house mouse): Rpl37rt, Rpl37
- Drosophila melanogaster (fruit fly): RpL37-1, RpL37-2
- Caenorhabditis elegans (nematode): rpl-37, W01D2.1
- Saccharomyces cerevisiae (budding yeast): RPL37B, RPL37A
- Arabidopsis thaliana (thale cress): AT1G15250, AT1G52300, AT3G16080
- Rattus norvegicus (rat): Rpl37-ps5, Rpl37, 120093119, 120096286, 120097744, Rpl37l2, Rpl37l4, Rpl37l1
- Danio rerio (zebrafish): rpl37
- Schizosaccharomyces pombe (fission yeast): rpl3702, rpl3703
- Oryza sativa japonica (Japanese rice): 4328048, 4344579, 9267955

Cross-references:
- COG: COG2126
- GO: 0022625

References:
- Sahasranaman A et al. Assembly of Saccharomyces cerevisiae 60S ribosomal subunits: role of factors required for 27S pre-rRNA processing. EMBO J 30:4020-32 (2011) doi:10.1038/emboj.2011.338
- Odintsova TI et al. Characterization and analysis of posttranslational modifications of the human large cytoplasmic ribosomal subunit proteins by mass spectrometry and Edman sequencing. J Protein Chem 22:249-58 (2003) doi:10.1023/a:1025068419698
